Organism: Streptococcus pneumoniae (strain JJA)

Member: Phosphate acyltransferase, gene plsX (SPJ_0061), UniProt C1CHD4, EC 2.3.1.274
  a fatty acyl-[ACP] + phosphate = an acyl phosphate + holo-[ACP] [RHEA:42292]
  Location: Cytoplasm
  Function: Catalyzes the reversible formation of acyl-phosphate (acyl-PO(4)) from acyl-[acyl-carrier-protein] (acyl-ACP). This enzyme utilizes acyl-ACP as fatty acyl donor, but not acyl-CoA.
  Evidence for the pathway: by sequence model
Member: Glycerol-3-phosphate acyltransferase, gene plsY (SPJ_0789), UniProt C1CDJ9, EC 2.3.1.275
  an acyl phosphate + sn-glycerol 3-phosphate = a 1-acyl-sn-glycero-3-phosphate + phosphate [RHEA:34075]
  Location: Cell membrane; Multi-pass membrane protein
  Evidence for the pathway: by sequence model

Pathway: phospholipid metabolism (lipid metabolism) in Streptococcus pneumoniae (strain JJA).
